Complex: ESR1-NCOA2 complex
Species: Homo sapiens
Database: CORUM
Description: Using Far-Western blot and GST-pulldown experiments, it was shown that estradiol (E2) activates formation of the ESR1-NCOA2 complex.
Synonyms: NR3A1-TIF2 complex
Functions: nucleus; regulation of DNA-templated transcription; response to estradiol; cellular response to hormone stimulus
Drugs: Using luciferase reporter gene experiments in HepG2 cells and HeLa cells, it was shown that estradiol (E2) increases the activity of the ESR1-NCOA2 complex whereas fulvestrant (ICI 182,780) decreases complex activity (PMID: 9506965). Activity of 4-hydroxytamoxifen depends on the cell line used in the experiments.
Cell line: MCF-7 cells
Purification: anti tag coimmunoprecipitation; far western blotting
Reference: PMID 8670870

Subunits (2):
- ESR1 (estrogen receptor 1): Estrogen receptor
- NCOA2 (nuclear receptor coactivator 2): Nuclear receptor coactivator 2
